MNXR198683: 2-hydroxymuconate tautomerase

Reaction: (3E)-2-oxopent-3-enoate (MNXM1112488) = 2-oxopent-4-enoate (MNXM1364411)
Mass and charge balanced.
Compounds:
- (3E)-2-oxopent-3-enoate (MNXM1112488; metacycM:CPD-14441), C5H5O3, charge -1, SMILES C/C=C/C(=O)C(=O)[O-]
- 2-oxopent-4-enoate (MNXM1364411; chebi:11641), C5H5O3, charge -1, SMILES C=CCC(=O)C(=O)[O-]
EC numbers: 5.3.2.6 (2-hydroxymuconate tautomerase)

The same reaction in each source database:
- ModelSEED rxn43894: (2Z)-2-hydroxypenta-2,4-dienoate = (3E)-2-oxopent-3-enoate
